NiaR regulon
Bacillus amyloliquefaciens FZB42, RegPrecise 3

Biological process: NAD biosynthesis
Effector: Niacin
Regulator family: NiaR
Regulator locus tag: RBAM_024940
Regulog: NiaR - Bacillales
Regulator type: Transcription factor
Regulation mode: repressor
Size: 6 genes in 3 operons
Method: comparative genomics reconstruction; positions are relative to the first gene's start codon

Regulated operons:
- niaP. Site: ACAATGTGTAAAGACAGGTGTA at -61 (score 5). Genes: niaP (RBAM_003210): Niacin transporter NiaP.
- nifS-niaR. Site: TACACCTGTCTTGACACCTATA at -84 (score 6.5). Genes: nifS (RBAM_024930): Cysteine desulfurase (EC 2.8.1.7); niaR (RBAM_024940): NAD biosynthesis transcription regulator, HTH_11 family.
- nadB-nadC-nadA. Site: TATAGGTGTCAAGACAGGTGTA at -43 (score 6.5). Genes: nadB (RBAM_024920): L-aspartate oxidase (EC 1.4.3.16); nadC (RBAM_024910): Probable nicotinate-nucleotide pyrophosphorylase [carboxylating] (EC 2.4.2.19); nadA (RBAM_024900): Quinolinate synthetase (EC 4.1.99.-).
